Relations of Homo sapiens MARCHF7 in Comparative Toxicogenomics Database, through Pathway Commons
This database curates links between chemicals and genes. Its gene-to-gene pairs are inferred by rule, often only because both genes are linked to the same chemical, so the cited papers may not show a direct effect.

MARCHF7 has its state changed by ABCB1 [PMID 25728017, 28903495]; ALAD [PMID 16341691, 19515364, 20510440, 28903495, 30025905, 30081045]; ALDH2 [PMID 28212632, 28903495]; BACH1 [PMID 28903495, 36096218]; GCLM [PMID 25728017, 28903495]; GSTT1 [PMID 25728017, 28903495]; HECTD4 [PMID 28212632, 28903495]; MT2A [PMID 22005883, 28903495]; MYL2 [PMID 28212632, 28903495]; SLC11A2 [PMID 25483413, 28903495]; SLC4A7 [PMID 17687451, 28903495]; STIM1 [PMID 24953315, 28903495]; TRPC1 [PMID 24953315, 28903495]; VDR [PMID 19515364, 20692022, 23433214, 28903495].
MARCHF7 is affected by (-)-demecolcine [PMID 23649840]; FR900359 [PMID 37730182]; N(alpha)-methyl-L-tryptophan [PMID 31054353]; Resveratrol [PMID 23557933]; Vincristine [PMID 23649840]; aflatoxin B1 [PMID 19770486, 27153756]; aristolochic acid A [PMID 33212167]; benzo[a]pyrene [PMID 27901495]; benzo[a]pyrene diol epoxide I [PMID 19150397]; carbamazepine [PMID 25979313]; cobalt dichloride [PMID 19376846]; cocaine [PMID 18000554]; copper(II) sulfate [PMID 19549813]; coumestrol [PMID 19167446]; dicrotophos [PMID 28302478]; lead(0) [PMID 28903495]; phenobarbital [PMID 19159669]; trichostatin A [PMID 28542535]; valproic acid [PMID 23179753, 25979313].